Organism: Pseudomonas aeruginosa PAO1
Location: Cytoplasmic
General function: regulation of transcription, DNA-templated
Specific function: sequence-specific DNA binding transcription factor activity, DNA binding

Protein: transcriptional regulator GntR gluconate repressor (gntR, PA2320); also called gnuR